Epha4 (Eph receptor A4)
Rattus norvegicus, PhosphoSitePlus kinase-substrate dataset

Notation: residue and position, then seven residues on each side, with modifiable residues in lower case

Substrates (1):
- Pard3 (par-3 family cell polarity regulator): Y1080 RQARERDyAEIQDFH (in vitro, human kinase); Y1127 GHLMDTLyAQVKKPR (in vivo and in vitro, human kinase)
